Possible Homo sapiens genes, matched automatically to the figure's text: ADAM15, RHOA, SP1

Caption: Galectins, integrins and cell migration. The interaction of galectins with integrins modulates cell migration as well as other processes. Galectin-1 (Gal-1) interacts with the β1 integrin subunit inducing the phosphorylation of FAK, which modulates cell migration (). Binding of Gal-1 to integrin is involved in cell adhesion (). Moreover, Gal-1 was shown to regulate the expression of the protein ADAM-15 that is involved in integrin-mediated adhesion (). Gal-1 also induces growth inhibition via its interaction with α5β1 (). This interaction results in the inhibition of the Ras–MEK–ERK pathway and the consecutive transactivation of Sp1, which induces p27 transcription (). In addition, Gal-1 is involved in the PKCε/vimentin controlled trafficking of integrin β1, a process that is important for cell migration (). However, it is not known with which molecule(s) Gal-1 is interacting, or in which intra- or extracellular location this interaction is taking place in order to initiate this signaling. Finally, Gal-1 is also involved in cell motility via the Gal-1-induced expression of RhoA and the alteration of the polimerization of the actin cytoskeleton () Once again, the receptor to which Gal-1 bind to initiate this signaling is not known. Galectin-3 (Ga-3) regulates cell adhesion via binding to α1β1 (). Gal-3 also forms a complex with α3β1 and the proteoglycan NG2 (). This interaction regulates endothelial cell motility and angiogenesis. Finally, Gal-3 has been shown to regulate the expression of integrin α6β1 and actin cytoskeleton organization (). However, it is not known with which molecule(s) Gal-3 is interacting to initiate this signaling. Galectin-8 (Gal-8) interacts with several integrins including α1β1, α3β1, α5β1 and α6β1. These interactions are involved in cell adhesion and apoptosis (). Abbreviations: ERK = extracellular signal-regulated kinase; FAK = focal adhesion kinase; MEK = MAP kinase/extracellular signal-regulated kinase kinase (MAPK/ERK Kinase); PKCε = protein kinase C epsilon.
Paper: Galectins and Gliomas. Marie Le Mercier, et al. Brain Pathol. 2010 Jan;20(1):17-27. PMC2805916, F1
Pathway figure: Galectins, integrins and cell migration
